microRNA: hsa-miR-302b-3p
Species: Homo sapiens
Database: miRTarBase
Content: experimentally tested microRNA to target interactions; genes are those of the organism named

Repressed targets with strong evidence (16):
- CCND2 (cyclin D2): Luciferase reporter assay, Western blot (site GUUAUAAACCAUUCCAUUCGAAAAGCACUUU, GUUAUAAACCAUUCCAUUCGAAACCAUUCCU); PMID 18930031
- TGFBR2 (transforming growth factor beta receptor 2): Immunocytochemistry, Luciferase reporter assay, Microarray, qRT-PCR, Western blot (site AGCACTT); PMID 21490602
- EGFR (epidermal growth factor receptor): Luciferase reporter assay, qRT-PCR, Western blot (site CAAGAAGCTTGCTGGTAGCACTTGC, CAAGAAGCTTGCTGGCAGCGTTGC); PMID 24083596
- MCL1 (MCL1 apoptosis regulator, BCL2 family member): Luciferase reporter assay, ; Luciferase reporter assay, qRT-PCR, Western blot; PMID 27725905, 26457704
- AKT2 (AKT serine/threonine kinase 2): qRT-PCR, Western blot; PMID 24337067
- NFIA (nuclear factor I A): ChIP-seq, Immunoblot, Immunohistochemistry, Luciferase reporter assay, Microarray, qRT-PCR, Western blot; PMID 28323865
- RHOC (ras homolog family member C): Immunocytochemistry, Luciferase reporter assay, Microarray, qRT-PCR, Western blot (site AGCACTT); PMID 21490602
- CDK2 (cyclin dependent kinase 2): Flow, Luciferase reporter assay, qRT-PCR, Western blot; PMID 27465546
- BMI1 (BMI1 proto-oncogene, polycomb ring finger): Luciferase reporter assay, Microarray, Northern blot, Western blot (site TTGGAAAGCAGGCAAGACTTT, CAGCAATGACTGTGATGCACTTA); PMID 21062975
- E2F1 (E2F transcription factor 1): Luciferase reporter assay, qRT-PCR, Western blot; PMID 26623722
- MAP3K1 (mitogen-activated protein kinase kinase kinase 1): Luciferase reporter assay (site CAUAAUUUUAUUUUUUUGGAGCACUUUUCAG, CAUAAUUUUAUUUUUUUGGACGAGUUUUCAG); PMID 26842910
- AKT1 (AKT serine/threonine kinase 1): Luciferase reporter assay (site ccctcagatgatctctccacggtagcacttgaccttttcgacgctta, ccctcagatgatctctccacggtcaacagggaccttttcgacgctta); PMID 23185040
- SLC25A12 (solute carrier family 25 member 12): Luciferase reporter assay, Microarray, Immunoprecipitaion (IP), qRT-PCR, ELISA; PMID 31767682
- DPYD (dihydropyrimidine dehydrogenase): Luciferase reporter assay, qRT-PCR, Western blot; PMID 26457704
- HDAC4 (histone deacetylase 4): Luciferase reporter assay, Microarray, qRT-PCR, Western blot; PMID 23484053
- ERBB4 (erb-b2 receptor tyrosine kinase 4): Luciferase reporter assay, qRT-PCR, Western blot (site UCAGAAAUGUAGUUUGCACUUAA); PMID 24438167

Weak evidence from HITS-CLIP, PMID 19536157 (10):
- ZBED1 (zinc finger BED-type containing 1)
- GOLGA2 (golgin A2)
- ZNF454 (zinc finger protein 454)
- ADAM17 (ADAM metallopeptidase domain 17)
- FAHD1 (FAH domain containing oxaloacetate decarboxylase 1)
- FAM114A1 (family with sequence similarity 114 member A1)
- KBTBD6 (kelch repeat and BTB domain containing 6)
- MAPKAPK5 (MAPK activated protein kinase 5)
- CDIPT (CDP-diacylglycerol--inositol 3-phosphatidyltransferase)
- ACOX1 (acyl-CoA oxidase 1)

Weak evidence from HITS-CLIP, PMID 21572407 (1):
- PCNX2 (pecanex 2)

Weak evidence from HITS-CLIP, PMID 22927820 (7):
SLC35F6, CCDC30, MTMR9, STAC2, LIAS, HAS2, ENTPD4

Weak evidence from HITS-CLIP, PMID 23313552 (125):
- CPT1A (carnitine palmitoyltransferase 1A)
- DNAJB4 (DnaJ heat shock protein family (Hsp40) member B4)
- SH3BP5 (SH3 domain binding protein 5)
- THEM4 (thioesterase superfamily member 4)
- C14orf119 (chromosome 14 open reading frame 119)
- TLR7 (toll like receptor 7)
- BCAS4 (breast carcinoma amplified sequence 4)
- VPS53 (VPS53 subunit of GARP complex)
- PARD3 (par-3 family cell polarity regulator)
- MTRFR (mitochondrial translation release factor in rescue)
- BKGD (beta-keto-L-gulonate decarboxylase)
- PIGO (phosphatidylinositol glycan anchor biosynthesis class O)
- KLHL27 (kelch like family member 27)
- MYLK3 (myosin light chain kinase 3)
- ABCG8 (ATP binding cassette subfamily G member 8)
- DCTN5 (dynactin subunit 5)
- GEMIN8 (gem nuclear organelle associated protein 8)
- NOL9 (nucleolar protein 9)
- RNF19B (ring finger protein 19B)
- ISCA2 (iron-sulfur cluster assembly 2)
- RTN2 (reticulon 2)
- DNAJB13 (DnaJ heat shock protein family (Hsp40) member B13)
- UBE2V2 (ubiquitin conjugating enzyme E2 V2)
- SUGP1 (SURP and G-patch domain containing 1)
- APEX2 (apurinic/apyrimidinic endodeoxyribonuclease 2)
- ESR2 (estrogen receptor 2)
- RNF34 (ring finger protein 34)
- SLC6A4 (solute carrier family 6 member 4)
- SLC7A11 (solute carrier family 7 member 11)
- HOOK3 (hook microtubule tethering protein 3)
- SLC35F5 (solute carrier family 35 member F5)
- GNB5 (G protein subunit beta 5)
- GDF5-AS1 (GDF5 antisense RNA 1)
- GPR137B (G protein-coupled receptor 137B)
- SPRING1 (SREBF pathway regulator in golgi 1)
- NUGGC (nuclear GTPase, germinal center associated)
- CCDC198 (coiled-coil domain containing 198)
- SLC25A33 (solute carrier family 25 member 33)
- TNIP3 (TNFAIP3 interacting protein 3)
- LRIF1 (ligand dependent nuclear receptor interacting factor 1)
- ABHD18 (abhydrolase domain containing 18)
- ZNF665 (zinc finger protein 665)
- HS3ST1 (heparan sulfate-glucosamine 3-sulfotransferase 1)
- KCNK6 (potassium two pore domain channel subfamily K member 6)
- MYPN (myopalladin)
- FOXRED2 (FAD dependent oxidoreductase domain containing 2)
- METTL8 (methyltransferase 8, tRNA N3-cytidine)
- ZNF174 (zinc finger protein 174)
- ZNF426 (zinc finger protein 426)
- PDE4C (phosphodiesterase 4C)
- SF3B3 (splicing factor 3b subunit 3)
- ZMAT3 (zinc finger matrin-type 3)
- DRAXIN (dorsal inhibitory axon guidance protein)
- ZYG11A (zyg-11 family member A, cell cycle regulator)
- QRFPR (pyroglutamylated RFamide peptide receptor)
- GTF2H3 (general transcription factor IIH subunit 3)
- ATP1B3 (ATPase Na+/K+ transporting subunit beta 3)
- ZNF347 (zinc finger protein 347)
- MANEAL (mannosidase endo-alpha like)
- PRPF4 (pre-mRNA splicing tri-snRNP complex factor PRPF4)
- CCDC125 (coiled-coil domain containing 125)
- BHMT2 (betaine--homocysteine S-methyltransferase 2)
- SANBR (SANT and BTB domain regulator of CSR)
- DDI2 (DDI proteasomal shuttling factor 2)
- RNF115 (ring finger protein 115)
- H2BC11 (H2B clustered histone 11)
- TIMM10 (translocase of inner mitochondrial membrane 10)
- ZNF7 (zinc finger protein 7)
- TENT4B (terminal nucleotidyltransferase 4B)
- MSH3 (mutS homolog 3)
- OCIAD1 (OCIA domain containing 1)
- PTGIS (prostaglandin I2 synthase)
- TMOD3 (tropomodulin 3)
- FAAP24 (FA core complex associated protein 24)
- WWC1 (WW and C2 domain containing 1)
- SLC1A5 (solute carrier family 1 member 5)
- MINK1 (misshapen like kinase 1)
- TMEM127 (transmembrane protein 127)
- LY6G5B (lymphocyte antigen 6 family member G5B)
- ANKS4B (ankyrin repeat and sterile alpha motif domain containing 4B)
- RABGAP1L (RAB GTPase activating protein 1 like)
- ORAI2 (ORAI calcium release-activated calcium modulator 2)
- SERINC1 (serine incorporator 1)
- LINC00598 (long independently transcribed non-coding RNA 598)
- GPRIN3 (GPRIN family member 3)
- EIF2B2 (eukaryotic translation initiation factor 2B subunit beta)
- IRAK4 (interleukin 1 receptor associated kinase 4)
- ASB16 (ankyrin repeat and SOCS box containing 16)
- MAN2B2 (mannosidase alpha class 2B member 2)
- XTBD1 (XRN2 binding domain containing 1)
- RPL14 (ribosomal protein L14)
- KCND3 (potassium voltage-gated channel subfamily D member 3)
- USP15 (ubiquitin specific peptidase 15)
- NUDT3 (nudix hydrolase 3)
- TRAF3IP2 (TRAF3 interacting protein 2)
- SGTB (small glutamine rich tetratricopeptide repeat co-chaperone beta)
- LDHD (lactate dehydrogenase D)
- RBM41 (RNA binding motif protein 41)
- MSRB2 (methionine sulfoxide reductase B2)
- FKBP14 (FKBP prolyl isomerase 14)
- LGSN (lengsin, lens protein with glutamine synthetase domain)
- STX4 (syntaxin 4)
- CD28 (CD28 molecule)
- TRIOBP (TRIO and F-actin binding protein)
- CCL5 (C-C motif chemokine ligand 5)
- CAPZA2 (capping actin protein of muscle Z-line subunit alpha 2)
- UBOX5 (U-box domain containing 5)
- SYNPO2L (synaptopodin 2 like)
- DNAL1 (dynein axonemal light chain 1)
- PRXL2A (peroxiredoxin like 2A)
- MYO1F (myosin IF)
- RFK (riboflavin kinase)
- ACOT9 (acyl-CoA thioesterase 9)
- ZNF446 (zinc finger protein 446)
- PDHB (pyruvate dehydrogenase E1 subunit beta)
- ZNF578 (zinc finger protein 578)
- LRRD1 (leucine rich repeats and death domain containing 1)
- CEP104 (centrosomal protein 104)
- F2RL1 (F2R like trypsin receptor 1)
- CXorf38 (chromosome X open reading frame 38)
- GTF2IRD2B (GTF2I repeat domain containing 2B)
- TSPAN6 (tetraspanin 6)
- C1orf50 (chromosome 1 open reading frame 50)
- GTF2IRD2 (GTF2I repeat domain containing 2)
- CFAP68 (cilia and flagella associated protein 68)

Weak evidence from HITS-CLIP, PMID 23706177 (6):
- RMND1 (required for meiotic nuclear division 1 homolog)
- ABI2 (abl interactor 2)
- ZNF785 (zinc finger protein 785)
- N4BP2L2 (NEDD4 binding protein 2 like 2)
- WDR73 (WD repeat domain 73)
- RAB42 (RAB42, member RAS oncogene family)

Weak evidence from HITS-CLIP, PMID 23824327 (30):
APOH, C15orf40, CBX5, CHCHD5, CYB5A, DEGS1, ELOC, ESR1, FBXL2, FEM1A, GATAD1, GTF2H2C, H2BC8, ICA1L, LSM3, MELK, MFSD2A, OSTM1, PNRC1, POLM, POLR3F, RANGAP1, SEC23B, SLC35H1, SPCS1,
SPIB, SRCAP, TM4SF5, WDR53, ZNF554

Weak evidence from HITS-CLIP, PMID 24906430 (1):
MYH9

Weak evidence from HITS-CLIP, PMID 27418678 (11):
- C17orf75 (chromosome 17 open reading frame 75)
- DCPH1 (damage control phosphatase 1)
- DNAAF10 (dynein axonemal assembly factor 10)
- FAM241A (family with sequence similarity 241 member A)
- LRRC58 (leucine rich repeat containing 58)
- MPPE1 (metallophosphoesterase 1)
- MRPS10 (mitochondrial ribosomal protein S10)
- OLAH (oleoyl-ACP hydrolase)
- SON (SON DNA and RNA binding protein)
- SP2 (Sp2 transcription factor)
- ZNF786 (zinc finger protein 786)

Weak evidence from PAR-CLIP, HITS-CLIP, PMID 21572407 (1):
ULK1

Weak evidence from PAR-CLIP, PMID 20371350 (16):
CRK, PRRG4, CLIP4, POU2F1, CCDC6, C18orf32, AGMAT, ZBTB18, RBM12B, HAUS8, KBTBD2, KLHL21, COX6B1, RPL17-C18orf32, NR2F2, PSD3

Weak evidence from PAR-CLIP, PMID 21572407 (33):
POLR3A, TFAP4, MED17, FOXJ2, LIN52, GATA6, FAABTP, MBNL3, SAMD12, LCLAT1, MASTL, F2RL3, FAM89A, SATB2, TNKS2, SH3GLB1, DNAJB14, PRKACB, DIS3L, SIK1, TMEM100, GLO1, HSPA13, HSPA4L, GDF11,
SAMD8, EIF2S1, SNAP47, RGMB, PTPDC1, HOXB3, ZNF805, DAD1

Weak evidence from PAR-CLIP, PMID 22012620 (61):
REST SLAIN2 ARL10 SERF1B HMBOX1 ATP6V1C1 CUL3 PALS1 RASGEF1A CECR2 MAP1B FHDC1 INO80D PER1 MBNL1 ZNF385A CCSAP LEFTY1 PAK2 FBXL7 RPRD2 KCNJ8 HIVEP2 EEIG2 NHSL2
BRI3BP ZNF532 AVL9 TXK TNFRSF10B SAR1B DLGAP5 ICMT IRF2 EXO5 HADHB UNK PIGA DPYSL2 TIPE1 SUZ12 MCUR1 DPP8 IGF1R HABP4 BTG1 ADAT2 ETNK1 ABHD15 NME6
CLCN3 GALNT3 ELAVL2 RNASEH1 HAS3 SERF1A ZNF264 LIMA1 KREMEN1 KLF3 TIMM17A

Weak evidence from PAR-CLIP, PMID 22100165 (14):
ABLIM1, ATAD2, BACH1, CADM2, EMC1, FAM9C, FGF7, HIP1, IFFO1, ITGA2, MACIR, MICA, SORCS2, TSR1

Weak evidence from PAR-CLIP, PMID 22291592 (4):
- FEM1C (fem-1 homolog C)
- SNX5 (sorting nexin 5)
- MORC1 (MORC family CW-type zinc finger 1)
- DDR2 (discoidin domain receptor tyrosine kinase 2)

Weak evidence from PAR-CLIP, PMID 23446348 (74):
AGO3 BCL2L2 BMP8B C9orf40 CAVIN1 CEP72 CMPK1 CNKSR3 COX19 CRCP CREB1 CREBRF CRISPLD2 CYCS DCTN6 DNAJC10 EFCAB11 ELK4 FANCA FOXK1 FOXK2 FXYD5 FZD9 GABPB1 GIGYF1
GINS4 GPR155 GPR157 GRK7 HMGB1 HNRNPR HYPK IFNAR2 IPO9 KCNA7 KCNMB1 KIF6 MCM7 MED16 MED18 MFAP2 MFN1 MIXL1 NEK8 NFIB NR2C2 NR2F6 PARP1 PDPK1 PFKP
PLA2G12A PRIM1 QSOX1 RAB11FIP1 RESF1 SBNO1 SERF2 SLC28A1 SOCS5 TAOK1 TMEM134 TMEM38A TNRC6B TTC9 UBN2 UBXN2A WEE1 WSB1 YIPF4 YOD1 ZNF12 ZNF317 ZNF514 ZNF682

Weak evidence from PAR-CLIP, PMID 23592263 (28):
APH1A, ARID4B, BLCAP, BSCL2, CAPRIN2, COX10, CSNK1A1, DAZAP2, DUSP2, ERGIC2, FHIP2A, FZD6, KIAA0513, KIF13A, KPNA2, LPAR2, MARK2, MIGA2, MKNK2, MYO1D, NR1D2, RAB22A, SLC22A23, SPRED1, ZBTB33,
ZBTB34, ZFYVE26, ZNFX1

Weak evidence from PAR-CLIP, PMID 24398324 (3):
RBBP6, SUCO, TXNIP

Weak evidence from PAR-CLIP, PMID 26701625 (7):
COX6C, KLHDC10, KLHL8, PLEKHM1, RAB3IP, SBF1, SYNJ2BP

Weak evidence from PAR-CLIP, PMID 27292025 (13):
- DPP9 (dipeptidyl peptidase 9)
- DSTYK (dual serine/threonine and tyrosine protein kinase)
- GCNT3 (glucosaminyl (N-acetyl) transferase 3, mucin type)
- GRB10 (growth factor receptor bound protein 10)
- HNRNPUL1 (heterogeneous nuclear ribonucleoprotein U like 1)
- ISY1 (ISY1 spliceosome associated protein)
- KPNA6 (karyopherin subunit alpha 6)
- LRCH3 (leucine rich repeats and calponin homology domain containing 3)
- NDUFAF3 (NADH:ubiquinone oxidoreductase complex assembly factor 3)
- SLC12A6 (solute carrier family 12 member 6)
- TRIM65 (tripartite motif containing 65)
- VAMP3 (vesicle associated membrane protein 3)
- ZNF70 (zinc finger protein 70)
